Subunit: SCN4B
Organism: Homo sapiens

Complexes listed under this subunit:
- SCN1A, SCN4B [PDB; PDB:7dtd]
- SCN4B x2 [PDB; PDB:4mz3, PDB:5xaw]